CTP biosynthesis via de novo pathway in Eremothecium gossypii (strain ATCC 10895 / CBS 109.51 / FGSC 9923 / NRRL Y-1056) (Yeast) (Ashbya gossypii)

Class: Pyrimidine metabolism

Sub-pathway: CTP from UDP
Step 2 of 2: CTP synthase, gene URA7 (AGL320C), UniProt Q751L7, EC 6.3.4.2
  UTP + L-glutamine + ATP + H2O = CTP + L-glutamate + ADP + phosphate + 2 H(+) [RHEA:26426]
